# BfiR (bfiR, PA4196)

Organism: Pseudomonas aeruginosa PAO1
Location: Cytoplasmic
General function: phosphorelay signal transduction system, regulation of transcription, DNA-templated
Specific function: phosphorelay response regulator activity, DNA binding, sequence-specific DNA binding transcription factor activity

## Gene Ontology
Function: phosphorelay response regulator activity; DNA binding; sequence-specific DNA binding transcription factor activity
Process: phosphorelay signal transduction system; regulation of transcription, DNA-templated